MNXR206186: reaction in the MetaNetX namespace

Reaction: Olsalazine [side 1] = Olsalazine [side 2]
Mass and charge balanced. Transport between compartments.
Compounds:
- Olsalazine (MNXM1368476; keggC:C07323), C14H10N2O6, charge 0, SMILES O=C(O)C1=C(O)C=CC(/N=N/C2=CC(C(=O)O)=C(O)C=C2)=C1

The same reaction in each source database:
- VMH OLSAtex: Olsalazine [extracellular] => Olsalazine [periplasm]
